Automatic matches of the figure's words to Homo sapiens gene names (unchecked): PTEN, MAG, POLI, TNC, COL1A1, GLA
Automatic matches of the figure's words to Mus musculus gene names (unchecked): tch, Caf, Pten, Mag, Poli, pr, Tnc, am, tor, Col1a1, cla, Gla, ap

Caption: Pathway map of ÜS against ICVD. The key targets of ÜS in the treatment of ICVD are shown as rose in the PI3K/AKT signaling pathway.
Paper: Study on the Mechanism of Üstikuddus Sherbiti in Ischemic Cerebrovascular Diseases: Based on Network Pharmacology. Aman Gul, et al. Evid Based Complement Alternat Med. 2022;2022:5581864. PMC9012636, F14
Pathway figure: Study on the Mechanism of Üstikuddus Sherbiti in Ischemic Cerebrovascular Diseases: Based on Network Pharmacology
